Combining Chemoinformatics with Bioinformatics: In Silico Prediction of Bacterial Flavor-Forming Pathways by a Chemical Systems Biology Approach “Reverse Pathway Engineering”
Combining Chemoinformatics with Bioinformatics: In Silico Prediction of Bacterial Flavor-Forming Pathways by a Chemical Systems Biology Approach “Reverse Pathway Engineering”. Mengjin Liu, et al. PLoS One. 2014;9(1):e84769. PMC3885609, F4

The retrosynthesis trees correspond to the pathways shown in . (a) Proposed route for 3-methylbutanal to 3-methylbutanoic acid. (b) Proposed oxidative decarboxylation route converting alpha-keto isocaproate (KICA) into 3-methylbutanoic acid. (c) Proposed route converting KICA into 3-methylbutanoic acid via alpha-hydroxy-isocaproate (HICA). A novel reaction converting HICA into 3-methylbutanoic acid by lactate 2-monooxygenase was proposed (step 2).
